Reaction: Sm (D18:1/18:1), Sphingomyelin [side 1] = Sm (D18:1/18:1), Sphingomyelin [side 2]
Mass and charge balanced. Transport between compartments.
Compounds:
- Sm (D18:1/18:1), Sphingomyelin (MNXM744892; biggM:sphmyln181181_hs), C41H82N2O6P, charge 1, SMILES CCCCCCCC/C=C/CCCCCCCC(=O)NC(COP(=O)(O)OCC[N+](C)(C)C)C(O)/C=C/CCCCCCCCCCCCC

The same reaction in each source database:
- BiGG: Sm (D18:1/18:1), Sphingomyelin [model boundary] = Sm (D18:1/18:1), Sphingomyelin [extracellular]
- BiGG: Sm (D18:1/18:1), Sphingomyelin [extracellular] = Sm (D18:1/18:1), Sphingomyelin [cytosol]

Names: Exchange of Sphingomyelin (D18:1/18:1); Transport of Sphingomyelin (D18:1/18:1)

Source identifiers: BiGG EX_sphmyln181181_hs_e, BiGG SPHMYLN181181_hs_SECt
MetaNetX MNXR157107
